miR-146a-5p and TLR4 signaling
MicroRNA-146a-5p attenuates irradiation-induced and LPS-induced hepatic stellate cell activation and hepatocyte apoptosis through inhibition of TLR4 pathway. Yuhan Chen, et al. Cell Death Dis. 2018 Feb;9(2):22. PMC5833436, Fig. 8

Proposed model of miR-146a-5p involved in attenuating the progress of RILD via downregulation of TLR4 signaling. MiR-146a-5p downregulates TLR4 pathway to suppress irradiation-induced and LPS-induced pro-inflammatory cytokines production and HSC activation, as well as alleviate radiation-induced hepatocyte injury

Candidate Homo sapiens genes, from OCR of the figure and alias matching: MYD88, TRAF6, IRAK1, SMAD2, TLR4
